Pathway figure: Neuroprotective cross-talk involving the cytoprotective PI3K/AKT pathway
Paper: p38 MAPK and PI3K/AKT Signalling Cascades inParkinson’s Disease. Saurabh Kumar Jha, et al. Int J Mol Cell Med. 2015 Spring;4(2):67-86. PMC4499569, F2
Candidate Homo sapiens genes, from OCR of the figure and alias matching: IGF1, PDK1, PINK1, IRS1

Caption: Neuroprotective cross-talk involving the cytoprotective PI3K/AKT pathway. AKT when optimally activated by phosphorylation at serine and threonine residues, can interact with a spectrum of molecules to erect an anti- inflammatory (DJ-1 and HIF-1α) and anti- apoptotic (Bcl-2) ambience in vulnerable neurons. In addition, phosphorylated AKT can also promote autophagy via PINK-1 and Parkin. IRS-1 activation takes place via IGF-1/AKT cascade and other AKT targets including p85β and SPRED 1 are known to be downregulated by miR-126 in PD neurons. Activation (green arrows); prevention or suppression (red arrows
